MNXR111708: R08129

Reaction: (2S)-naringenin (MNXM738152) = 8-C-Glucosylnaringenin (MNXM92052)
Not balanced or not checked.
Compounds:
- (2S)-naringenin (MNXM738152; chebi:17846), C15H12O5, charge 0, SMILES O=C1C[C@@H](C2=CC=C(O)C=C2)OC2=CC(O)=CC(O)=C12
- 8-C-Glucosylnaringenin (MNXM92052; keggC:C16492), C21H22O10, charge 0, SMILES O=C1CC(C2=CC=C(O)C=C2)OC2=C1C(O)=CC(O)=C2[C@@H]1O[C@H](CO)[C@@H](O)[C@H](O)[C@H]1O

The same reaction in each source database:
- KEGG R08129: Naringenin <=> 8-C-Glucosylnaringenin
- ModelSEED rxn11515 (R08129): Naringenin = 8-C-Glucosylnaringenin
